SNX18P7 (Homo sapiens): relations recorded in Comparative Toxicogenomics Database

SNX18P7 is affected by benzo[a]pyrene [PMID 32234424]; cadmium dichloride [PMID 26472689].